Pathway figure: Molecular Perspective of Nanoparticle Mediated Therapeutic Targeting in Breast Cancer: An Odyssey of Endoplasmic Reticulum Unfolded Protein Response (UPRER) and Beyond
Paper: Molecular Perspective of Nanoparticle Mediated Therapeutic Targeting in Breast Cancer: An Odyssey of Endoplasmic Reticulum Unfolded Protein Response (UPRER) and Beyond. Safikur Rahman, et al. Biomedicines. 2021 Jun;9(6):635. PMC8229605, F1
Possible Homo sapiens genes, matched automatically to the figure's text: ATF6, ELF2, ATF4

Caption: Endoplasmic reticulum stress mediated cell signaling pathway.
